Possible Homo sapiens genes, matched automatically to the figure's text: CD36, TH, IRS1

Caption: Pathological effects of chronic oxidative stress. Major sources of reactive oxygen species (ROS) involved in the pathophysiology of insulin resistance and obesity are shown. The factors responsible for elevated chronic oxidative stress include inflammatory processes via cytokine receptors (CR), increased free-fatty acids (FFA) via Toll-like receptor (TLR), and hyperglycemia, which promote ROS emission from the NADPH oxidase system (Nox) and nitric oxide (NO) synthase (NOS) as well as xanthine oxidase (XO) and the mitochondria. Binding of advanced glycation end products (AGE) to its receptor (RAGE) can further stimulate Nox-mediated ROS release. Increased mitochondrial oxidation from nutrient overload and participation of monoamine oxidase (MAO) and mitochondrial glyceraldehyde-3-phosphate dehydrogenase (mGDPH) can contribute to excess intracellular ROS production, which can cause oxidative damage to DNA, proteins, and lipids and also activate the mitogen-activated protein kinase (MAPK) pathway and C-Jun-N-terminal kinase (JNK), contributing to impaired insulin signaling and glucose uptake. Elevated intracellular diacylglycerols (DAG) and ceramides (CER) also interfere with insulin signaling. Endoplasmic reticulum (ER) stress via the unfolded protein response (UPR) remains an important source for increased ROS generation. Calcium release from the ER can enhance cytochrome c release and interfere with electron transfer within the electron transfer system, thereby further increasing mitochondrial ROS generation. AKT protein kinase B, CI–CV mitochondrial complex I–V, ERK extracellular signal-regulated kinase, GLUT4 glucose transporter 4, IR insulin receptor, IRS insulin receptor substrate, PI3K phosphoinositide 3-kinase. Arrows denote activation, red lines indicate inhibition, and words in red represent the most important outcome of oxidative damage to cellular macromolecules
Paper: The Janus Head of Oxidative Stress in Metabolic Diseases and During Physical Exercise. Dominik Pesta, et al. Curr Diab Rep. 2017;17(6):41. PMC5403850, F1
Pathway figure: Pathological effects of chronic oxidative stress
